Estrogens, Conjugated (USP)
Homo sapiens, Comparative Toxicogenomics Database, MeSH D004966

Estrogens, Conjugated (USP) results in decreased expression of protein:
- FSHB, IGF1, IGFALS, IGFBP3, LHB (PMID 10843175)
- PROS1, SERPINE1 (PMID 15850603)
- CCL2 (PMID 16842799)

Estrogens, Conjugated (USP) results in increased expression of protein:
- CRP (PMID 15990257)
- F7 (PMID 15850603)
- GH1 (PMID 10843175)

Estrogens, Conjugated (USP) results in decreased activity of protein:
- ACE (PMID 11345361)

Estrogens, Conjugated (USP) results in increased activity of protein:
- REN (PMID 45830)

Interactions in context:
- [Progesterone co-treated with Estrogens, Conjugated (USP)] results in increased expression of BCL2 protein (PMID 15779298)
- Estrogens, Conjugated (USP) inhibits the reaction [Tetradecanoylphorbol Acetate results in increased expression of CCL2 mRNA] (PMID 31217279)
- Fulvestrant inhibits the reaction [Estrogens, Conjugated (USP) inhibits the reaction [Tetradecanoylphorbol Acetate results in increased expression of CCL2 mRNA]] (PMID 31217279)
- irosustat inhibits the reaction [Estrogens, Conjugated (USP) inhibits the reaction [Tetradecanoylphorbol Acetate results in increased expression of CCL2 mRNA]] (PMID 31217279)
- [Estrogens, Conjugated (USP) co-treated with Medroxyprogesterone Acetate] results in increased expression of CRP protein (PMID 15990257, 17882670)
- [Estrogens, Conjugated (USP) co-treated with nomegestrol acetate] results in decreased expression of CRP protein (PMID 15990257)
- nomegestrol inhibits the reaction [Estrogens, Conjugated (USP) results in increased expression of CRP protein] (PMID 17882670)
- Estrogens, Conjugated (USP) inhibits the reaction [Tetradecanoylphorbol Acetate results in increased expression of CXCL8 mRNA] (PMID 31217279)
- Fulvestrant inhibits the reaction [Estrogens, Conjugated (USP) inhibits the reaction [Tetradecanoylphorbol Acetate results in increased expression of CXCL8 mRNA]] (PMID 31217279)
- irosustat inhibits the reaction [Estrogens, Conjugated (USP) inhibits the reaction [Tetradecanoylphorbol Acetate results in increased expression of CXCL8 mRNA]] (PMID 31217279)
- [Estrogens, Conjugated (USP) co-treated with Medroxyprogesterone Acetate] results in decreased expression of FSHB protein (PMID 16236362)
- [Estrogens, Conjugated (USP) co-treated with Lipopolysaccharides] results in increased expression of GREB1 mRNA (PMID 31217279)
- [Estrogens, Conjugated (USP) co-treated with Medroxyprogesterone Acetate] results in decreased secretion of IFNG protein (PMID 16236362)
- [Estrogens, Conjugated (USP) co-treated with Medroxyprogesterone Acetate] results in decreased secretion of IL2 protein (PMID 16236362)
- STS protein affects the reaction [Estrogens, Conjugated (USP) promotes the reaction [Tetradecanoylphorbol Acetate results in increased expression of TFF1 mRNA]] (PMID 31217279)
- Estrogens, Conjugated (USP) inhibits the reaction [Lipopolysaccharides results in decreased expression of SULT1E1 mRNA] (PMID 31217279)
- [Estrogens, Conjugated (USP) co-treated with Lipopolysaccharides] results in increased expression of TFF1 mRNA (PMID 31217279)
- Estrogens, Conjugated (USP) promotes the reaction [Tetradecanoylphorbol Acetate results in increased expression of TFF1 mRNA] (PMID 31217279)
- Estrogens, Conjugated (USP) inhibits the reaction [Tetradecanoylphorbol Acetate results in increased expression of TNF mRNA] (PMID 31217279)
- Fulvestrant inhibits the reaction [Estrogens, Conjugated (USP) inhibits the reaction [Tetradecanoylphorbol Acetate results in increased expression of TNF mRNA]] (PMID 31217279)
- irosustat inhibits the reaction [Estrogens, Conjugated (USP) inhibits the reaction [Tetradecanoylphorbol Acetate results in increased expression of TNF mRNA]] (PMID 31217279)
- VDR gene polymorphism affects the susceptibility to [Alendronate co-treated with Estrogens, Conjugated (USP) co-treated with Medroxyprogesterone Acetate] (PMID 15739035)
- VDR gene polymorphism affects the susceptibility to [Estrogens, Conjugated (USP) co-treated with Medroxyprogesterone Acetate] (PMID 15739035)
- [Estrogens, Conjugated (USP) co-treated with Lipopolysaccharides] results in increased expression of XBP1 mRNA (PMID 31217279)

Effects on cell and tissue processes:
- [Estrogens, Conjugated (USP) results in increased abundance of Estradiol] which results in increased estradiol secretion, in Hep G2 Cells (PMID 31217279)
- [Estrogens, Conjugated (USP) results in increased abundance of Estradiol] which results in increased estradiol secretion, in Hepatocytes, Cells, Cultured (PMID 31217279)
- Estrogens, Conjugated (USP) results in increased estradiol secretion, in Hep G2 Cells (PMID 31217279)
- Estrogens, Conjugated (USP) results in increased estradiol secretion, in Hepatocytes, Cells, Cultured (PMID 31217279)
- irosustat inhibits the reaction [Lipopolysaccharides promotes the reaction [[Estrogens, Conjugated (USP) results in increased abundance of Estradiol] which results in increased estradiol secretion]], in Hepatocytes, Cells, Cultured (PMID 31217279)
- irosustat inhibits the reaction [Lipopolysaccharides promotes the reaction [Estrogens, Conjugated (USP) results in increased estradiol secretion]], in Hepatocytes, Cells, Cultured (PMID 31217279)
- irosustat inhibits the reaction [Tetradecanoylphorbol Acetate promotes the reaction [[Estrogens, Conjugated (USP) results in increased abundance of Estrone] which results in increased estradiol secretion]], in Hep G2 Cells (PMID 31217279)
- irosustat inhibits the reaction [Tetradecanoylphorbol Acetate promotes the reaction [Estrogens, Conjugated (USP) results in increased estradiol secretion]], in Hep G2 Cells (PMID 31217279)
- Lipopolysaccharides promotes the reaction [[Estrogens, Conjugated (USP) results in increased abundance of Estradiol] which results in increased estradiol secretion], in Hepatocytes, Cells, Cultured (PMID 31217279)
- Lipopolysaccharides promotes the reaction [Estrogens, Conjugated (USP) results in increased estradiol secretion], in Hepatocytes, Cells, Cultured (PMID 31217279)
- Tetradecanoylphorbol Acetate promotes the reaction [[Estrogens, Conjugated (USP) results in increased abundance of Estrone] which results in increased estradiol secretion], in Hep G2 Cells (PMID 31217279)
- Tetradecanoylphorbol Acetate promotes the reaction [Estrogens, Conjugated (USP) results in increased estradiol secretion], in Hep G2 Cells (PMID 31217279)
- [Estrogens, Conjugated (USP) results in increased abundance of Estrone] which results in increased estrone secretion, in Hep G2 Cells (PMID 31217279)
- [Estrogens, Conjugated (USP) results in increased abundance of Estrone] which results in increased estrone secretion, in Hepatocytes, Cells, Cultured (PMID 31217279)
- Estrogens, Conjugated (USP) results in increased estrone secretion, in Hep G2 Cells (PMID 31217279)
- Estrogens, Conjugated (USP) results in increased estrone secretion, in Hepatocytes, Cells, Cultured (PMID 31217279)
- irosustat inhibits the reaction [Lipopolysaccharides promotes the reaction [[Estrogens, Conjugated (USP) results in increased abundance of Estrone] which results in increased estrone secretion]], in Hepatocytes, Cells, Cultured (PMID 31217279)
- irosustat inhibits the reaction [Lipopolysaccharides promotes the reaction [Estrogens, Conjugated (USP) results in increased estrone secretion]], in Hepatocytes, Cells, Cultured (PMID 31217279)
- irosustat inhibits the reaction [Tetradecanoylphorbol Acetate promotes the reaction [[Estrogens, Conjugated (USP) results in increased abundance of Estrone] which results in increased estrone secretion]], in Hep G2 Cells (PMID 31217279)
- irosustat inhibits the reaction [Tetradecanoylphorbol Acetate promotes the reaction [Estrogens, Conjugated (USP) results in increased estrone secretion]], in Hep G2 Cells (PMID 31217279)
- Lipopolysaccharides promotes the reaction [[Estrogens, Conjugated (USP) results in increased abundance of Estrone] which results in increased estrone secretion], in Hepatocytes, Cells, Cultured (PMID 31217279)
- Lipopolysaccharides promotes the reaction [Estrogens, Conjugated (USP) results in increased estrone secretion], in Hepatocytes, Cells, Cultured (PMID 31217279)
- Tetradecanoylphorbol Acetate promotes the reaction [[Estrogens, Conjugated (USP) results in increased abundance of Estrone] which results in increased estrone secretion], in Hep G2 Cells (PMID 31217279)
- Tetradecanoylphorbol Acetate promotes the reaction [Estrogens, Conjugated (USP) results in increased estrone secretion], in Hep G2 Cells (PMID 31217279)
- Estrogens, Conjugated (USP) results in decreased lipoprotein oxidation, in Plasma (PMID 11723413)
